Oxidative stress and autophagy in diabetic nephropathy
mTOR-mediated nutrient sensing and oxidative stress pathways regulate autophagy: a key mechanism for traditional Chinese medicine to improve diabetic kidney disease. Liu Li, et al. Front Pharmacol. 2025;16(NA). PMC12055823, F2

Oxidative stress and autophagy in diabetic nephropathy. ROS regulates autophagy and its related biological effects through a variety of signaling pathways. Elevated levels of ROS are triggered by external injury factors or mitochondrial dysfunction. As a central regulator, ROS affects multiple signaling pathways, such as AMPK/SIRT1/mTOR and PI3K/AKT/mTOR pathways, thereby regulating autophagy. ROS:Reactive Oxygen Species; PI3K:Phosphatidylinositol 3-kinase; LC3:microtubule-associated-proteinlight-chain-3; FOXO:Forkhead box O

Automatic matches of the figure's words to Homo sapiens gene names (unchecked): FOXO1, TSC1, TSC2, ULK1, MTOR, RHEB, SIRT1, STAT3, PINK1
